MNXR133217: NADPH dehydrogenase

Reaction: Reduced N-ethylmaleimide + NADP(+) = N-ethylmaleimide + NADPH
Not balanced or not checked.
EC numbers: 1.6.99.1 (NADPH dehydrogenase)

The same reaction in each source database:
- SABIO-RK 7131: H+ + NADPH + N-Ethylmaleimide = NADP+ + Reduced N-ethylmaleimide
